Psoriasis Vulgaris of Blood Heat Syndrome in Plasma Based on Widely Targeted Techniques
Psoriasis Vulgaris of Blood Heat Syndrome in Plasma Based on Widely Targeted Techniques. Xueyong Tang, et al. J Healthc Eng. 2022;2022:2113769. PMC9033378, F7

Carbon metabolic pathway. Note. Red indicated markedly up-regulated content of metabolites in the experimental group. Blue indicated no marked change of the metabolite which had been detected. Green indicated markedly down-regulated content of metabolites in the experimental group. Cause for the phenotypic differences among the research subjects was identified through metabolic pathways.

Automatic matches of the figure's words to Homo sapiens gene names (unchecked): CP, HYI, PC, PREP, COCH
